Organism: Pseudomonas aeruginosa PAO1
Location: Cytoplasmic Membrane
General function: signal transduction, phosphorelay signal transduction system, phosphorylation
Specific function: phosphorelay sensor kinase activity, protein histidine kinase activity, signal transducer activity, transferase activity, transferring phosphorus-containing groups

Protein: probable two-component sensor (PA4886)